yxlA
Bacillus subtilis 168, DBTBS 4.1

Genes
Genes Synonyms Direction Genome position Function COG ID
yxlA
+ 3971060..3972433 COG1457F

Operon evidence: Northern blotting (1.5 kb transcript); upstream and downstream genes are on the opposite strand
Reference: Yoshida K, et al. (2000), BSORF

Promoters

No Data

Terminator

Terminator sequence Absolute position Position from stop codon Free energy [kcal/mol] Downstream of
GAAAAGCTGTCTTCTCTCTGAAGACAGCTTTTTTATCATTCAA
     >>>>>>>>>     <<<<<<<<<
3972418..3972440
-15..7
-16.3
yxlA
